# VRK1 (VRK serine/threonine kinase 1)

Organism: Homo sapiens
Source: Phospho.ELM

Substrates and sites (4):
- ATF2 (activating transcription factor 2): T55 VIVADQTPTPTRFLKNCEEVG; PMID 15105425
- JUN (Jun proto-oncogene, AP-1 transcription factor subunit): S63 LRAKNSDLLTSPDVGLLKLAS; S73 SPDVGLLKLASPELERLIIQS; PMID 15378002
- P68431: T4 MARTKQTARKSTGG; S11 MARTKQTARKSTGGKAPRKQL; PMID 17938195
- TP53 (tumor protein p53): T18 PSVEPPLSQETFSDLWKLLPE; PMID 15542844, 10951572
